EC 3.1.3.21: glycerol-1-phosphatase

Class: Hydrolases (EC 3.-.-.-) > Acting on ester bonds (EC 3.1.-.-) > Phosphoric monoester hydrolases (EC 3.1.3.-)
Reaction catalysed:
- glycerol 1-phosphate + H2O = glycerol + phosphate
Rhea reactions: glycerol 1-phosphate + H2O = glycerol + phosphate (RHEA:11476); sn-glycerol 1-phosphate + H2O = glycerol + phosphate (RHEA:46084); sn-glycerol 3-phosphate + H2O = glycerol + phosphate (RHEA:66372)
Comments:
- The Dunaliella enzyme acts more rapidly on sn-glycerol 1-phosphate than on the 3-phosphate.
- The enzyme from Saccharomyces cerevisiae also acts on propane-1,2-diol 1-phosphate, but not on a variety of other phosphate esters.
Cofactors recorded on its proteins: Mg(2+) (11), Co(2+) (1), Mn(2+) (1)
Pathways recorded on its proteins:
- Glycerolipid metabolism (1)

Swiss-Prot proteins (11 in 8 organisms):
- Arabidopsis thaliana (Mouse-ear cress): GPP1 (F4JTE7), GPP2 (Q8VZP1), SGPP (Q9ZVJ5)
- Bos taurus (Bovine): PGP (Q2T9S4)
- Gallus gallus (Chicken): PGP (Q5F4B1)
- Homo sapiens (Human): PGP (A6NDG6)
- Mus musculus (Mouse): Pgp (Q8CHP8)
- Mycobacterium tuberculosis (strain ATCC 25618 / H37Rv): Rv1692 (O33194)
- Rattus norvegicus (Rat): Pgp (D3ZDK7)
- Saccharomyces cerevisiae (strain ATCC 204508 / S288c) (Baker's yeast): GPP1 (P41277), GPP2 (P40106)
